Level of organisation: Individual
Component: process prolonged estrous cycle (MP:0009006), action increased
Component: process prolonged estrus (MP:0009017), action increased
Upstream events: Decreased, LH Surge from anterior pituitary; Decreased, Gonadotropins; Plasma estradiol, increased
Downstream events: Increased, circulating estrogen levels; Increased, prolactin exposure; decreased, Fertility
Taxa (evidence): mammals (high)
Life stages: Adult, reproductively mature (moderate)
Sex: Female (high)

Name: prolonged, estrus cycle
Key event 1075, AOP-Wiki

Part of:
- GnRH pulse disruption leading to mammary adenomas and carcinomas in the SD rat. (AOP 168, as key event)
- GnRH pulse disruption leading to pituitary adenomas and carcinomas in the SD rat. (AOP 169, as key event)
- Activation, estrogen receptor alpha leads to prolonged estrus cycle via decreased kisspeptin release (AOP 609, as adverse outcome)
- Activation, estrogen receptor alpha leads to decreased fertility via prolonged estrus cycle (AOP 640, as key event)

How it works:
The estrus cycle is a coordinated series of changes that results in fertility in mammals. Changes to the uterus and vagina are coordinated through hormone signaling, including Progesterone, Estradiol, Luteinizing Hormone, and Follicle-Stimulating Hormone in order to progress through metestrus, diestrus, proestrus, and estrous phases over a period of 4-5 days in rodents (Miller and Takahashi 2014; Swift et al. 2024). In proestrus, increased estradiol levels occur, and physiological changes include ovarian follicle development and the thickening of the uterine wall in preparation for potential pregnancy. In estrus, a surge in luteinizing hormone levels occur, and ovulation of the mature egg. Metestrus is a short transition between estrus and diestrus, features an increase in progesterone levels, and development of the corpus luteum begins in preparation for pregnancy. Diestrus includes continued high levels of progesterone and further development of the corpus luteum; if pregnancy does not occur the corpus luteum regresses and resetting of the cycle occurs. Prolonged estrous occurs when the normal estrus cycle progression has been disrupted.
Length of phases of the estrus cycle (modified from data/format from Ajayi and Akhigbe 2020):
Phase | Length in Rats | Length in Mice
Proestrus | 14 hours | <24 hours
Estrus | 24-48 hours | 12-48 hours
Mestestrus | 6-8 hours | 8-24 hours
Diestrus | 48-72 hours | 48-72 hours

How it is measured or detected:
The phases of the estrus cycles are determined by anatomical changes to the vagina and uterus, as well as vaginal smear/cytology (Laffan et al. 2018; Ajayi and Akhigbe 2020).
Analysis of hormone levels can also be performed but are more labor intensive, more stressful to animals, and less definitive than physical examination.

Taxonomic applicability:
Life Stage: Adult, reproductively mature and juveniles.
Sex: Applies to females.
Taxonomic: Primarily studied in laboratory rodents. Plausible for most mammals due to shared reproductive physiology and hormones. Primates have menstrual cycles as the lining of the uterus is shed rather than being reabsorbed.

References:
Ajayi, A.F. and Akhigbe, R.E. 2020. Staging of the estrous cycle and induction of estrus in experimental rodents: an update. Fertility Research and Practice 6: 5.
Laffan, S.B., Lorraine M. Posobiec, L.M., Jenny E. Uhl, J.E., and Vidal, J.D. 2018. Species Comparison of Postnatal Development of the Female Reproductive System. Birth Defects Research 110(3): 163-189.
Miller, B.H. and Takahashi, J.S. 2014. Central circadian control of female reproductive function. Frontiers in Endocrinology 4(1): 195.
Organisation for Economic Co-operation and Development. 2025. Test No. 443: Extended One-Generation Reproductive Toxicity Study, OECD Guidelines for the Testing of Chemicals, Section 4, OECD Publishing, Paris. https:// https://www.oecd.org/en/publications/test-no-443-extended-one-generation-reproductive-toxicity-study_9789264185371-en.html (retrieved 11 Dec 2025)
Swift, K.M., Gary, N.C., and Urbanczyk, P.J. 2024. On the basis of sex and sleep: the influence of the estrous cycle and sex on sleep-wake behavior. Frontiers in Neuroscience 18:1426189.
U.S. Environmental Protection Agency. 1998. Health Effects Test Guidelines OPPTS 870.3800 Reproduction and Fertility Effects. https://ntp.niehs.nih.gov/sites/default/files/iccvam/suppdocs/feddocs/epa/epa_870_3800.pdf (retrieved 24 December 2025)
U.S. Environmental Protection Agency. 2011. Pubertal Development and Thyroid Function in Intact Juvenile/Peripubertal Female Rats Assay OCSPP Guideline 890.1450 https://www.epa.gov/sites/default/files/2015-07/documents/final_890.1450_female_pubertal_assay_sep_8.24.11.pdf (retrieved 24 December 2025)
NOTE: Italics indicate edits from John Frisch October 2025. A full list of updates can be found in the Change Log on the View History page.